Dnmt1 (MGI:MGI:94912)
GO-CAM causal activity model. Organism: Mus musculus.

Annotated activities:
- Dnmt1 has DNA (cytosine-5-)-methyltransferase activity [PMID 11399088]
- Dnmt1 has DNA binding [PMID 11399088]
- Dnmt1 has DNA-methyltransferase activity [PMID 1606615]
- Dnmt1 has RNA binding [PMID 20573698]
- Dnmt1 has chromatin binding [PMID 24105743]
- Dnmt1 has lncRNA binding; input Dubr [PMID 25686699]
- Dnmt1 has methyl-CpG binding [PMID 20573698]
- Dnmt1 acts causally upstream of or within negative regulation of transcription by RNA polymerase II (occurs in extraembryonic endoderm; input Gcna) [PMID 16887828]
- Dnmt1 acts causally upstream of or within epigenetic programming of gene expression [PMID 27841881]
- Dnmt1 acts causally upstream of or within negative regulation of DNA-templated transcription (input Kcnq1ot1) [PMID 17245608]
- Dnmt1 acts causally upstream of or within chromosomal DNA methylation maintenance following DNA replication (input Gcna) [PMID 16887828]
- Dnmt1 acts causally upstream of or within regulation of cell population proliferation (occurs in intestine) [PMID 10919675]
- Dnmt1 acts causally upstream of or within negative regulation of transcription by RNA polymerase II (input Sfrp1; input Fas) [PMID 24105743]
- Dnmt1 acts causally upstream of or within chromosomal DNA methylation maintenance following DNA replication [PMID 27892467]
- Dnmt1 acts causally upstream of or within negative regulation of transcription by RNA polymerase II [PMID 10888872]
- Dnmt1 acts causally upstream of or within cellular response to amino acid stimulus (occurs in liver) [PMID 20548288]
- Dnmt1 acts causally upstream of or within chromosomal DNA methylation maintenance following DNA replication (input Fas; input Sfrp1) [PMID 24105743]
- Dnmt1 acts causally upstream of or within regulation of gene expression [PMID 16491076]
- Dnmt1 has protein binding; input Pcna [PMID 10888872]
- Dnmt1 has protein binding; input Hdac2 [PMID 10888872]
- Dnmt1 has protein binding; input Arid1a [PMID 24335282]
- Dnmt1 has protein binding; input Hesx1 [PMID 17931718]
- Dnmt1 has protein binding; input Dmap1 [PMID 10888872]
- Dnmt1 has zinc ion binding [PMID 11399088]
Other statements:
- Dnmt1 (located in heterochromatin) [PMID 14519686]
- Dnmt1 (located in nucleus (part of germ cell; part of germ cell of testis)) [PMID 15063176]
- Dnmt1 (located in nucleus (part of oocyte)) [PMID 15063176]
- Dnmt1 (located in nucleus (part of primordial germ cell of gonad; part of germ cell)) [PMID 15063176]
- Dnmt1 (located in nucleus) [PMID 16424344]
- Dnmt1 (located in replication fork) [PMID 10888872]